One subsystem of iAM_Pk459, a genome-scale metabolic model of Plasmodium knowlesi strain H: 3 reactions and 8 genes.
The model file names no subsystems; reactions are grouped by the subsystem or pathway that their identifiers have in BiGG, VMH, KEGG or MetaCyc, so a group may be only a fragment of its pathway.

- H+ + NADPH + O2 + Stearoyl-CoA (n-C18:0CoA) -> 2 H2O + NADP+ + Octadecenoyl-CoA (n-C18:1CoA) in the cytosol. Stearoyl CoA desaturase  n C180CoA   n C181CoA (EC 1.14.19.1), encoded by PKNH_1022400 and PKNH_1103700 and PKNH_1451800.
- ATP + CoA + Dodecanoate (n-C12:0) -> AMP + Dodecanoyl-CoA (n-C12:0CoA) + Diphosphate in the cytosol. Long-Chain-Fatty-Acid Coenzyme A Ligase, encoded by PKNH_0405800 or PKNH_1007700 or PKNH_1130800 or PKNH_1458600 or PKNH_1144300.
- ATP + CoA + Tetradecenoate (n-C14:1) -> AMP + Diphosphate + Tetradecenoyl-CoA (n-C14:1CoA) in the cytosol. Fatty acid  CoA ligase  tetradecenoate (EC 6.2.1.3), encoded by PKNH_0405800 or PKNH_1007700 or PKNH_1130800 or PKNH_1458600 or PKNH_1144300.

Subsystem: Fatty Acid Metabolism